IGF2BP1: innate immunity interactions
Curated in InnateDB. Organism: Homo sapiens.

- IGF2BP1 interacts with ELAVL4 (physical association). anti tag coimmunoprecipitation, epithelial cell, embryonic kidney cell line, PMID 15086518